# SIN3A (SIN3 transcription regulator family member A)

Organism: Homo sapiens
Source: TRRUST v2
Content: regulatory links found by sentence-based text mining and checked by hand

Repressed targets (2):
- KLK3 (kallikrein related peptidase 3): PMID 16254079
- E2F1 (E2F transcription factor 1): PMID 16254079
